Subunit: SH2D1A
Organism: Homo sapiens

Complexes listed under this subunit:
SH2D1A x4 [PDB; PDB:1d1z]